Reaction: (6Z,9Z,12Z)-octadecatrienoyl-CoA + cholesterol = Cholesterol-ester-gla + CoA
Not balanced or not checked.

The same reaction in each source database:
- BiGG: Coenzyme A + Cholesterol-ester-gla = Chsterol c + Gamma-linolenoyl-CoA

Names: EC:2.3.1.26; sterol O-acyltransferase
EC numbers: 2.3.1.26 (sterol O-acyltransferase)
Source identifiers: BiGG r1170
MetaNetX MNXR105443
